An enzyme

Reaction
(S)-scoulerine + [reduced NADPH---hemoprotein reductase] + O2 = (S)-cheilanthifoline + [oxidized NADPH---hemoprotein reductase] + 2 H2O

Reactions in KEGG
(S)-Scoulerine + [Reduced NADPH---hemoprotein reductase] + Oxygen <=> (S)-Cheilanthifoline + [Oxidized NADPH---hemoprotein reductase] + 2 H2O (R03834)

Substrates
(S)-scoulerine; [reduced NADPH---hemoprotein reductase]; O2

Products
(S)-cheilanthifoline; [oxidized NADPH---hemoprotein reductase]; H2O

Pathways
Isoquinoline alkaloid biosynthesis (map00950)
Metabolic pathways (map01100)
Biosynthesis of secondary metabolites (map01110)

Name of this enzyme: (S)-cheilanthifoline synthase
EC 1.14.19.65
Class: Oxidoreductases > Acting on paired donors, with incorporation or reduction of molecular oxygen > With oxidation of a pair of donors resulting in the reduction of O2 to two molecules of water
Systematic name: (S)-scoulerine,[reduced NADPH---hemoprotein reductase]:oxygen oxidoreductase [(S)-cheilanthifoline-forming]
Also called: CYP719A14 (gene name); (S)-scoulerine oxidase (methylenedioxy-bridge-forming) (ambiguous)

Comment
A cytochrome P-450 (heme-thiolate) protein catalysing an oxidative reaction that does not incorporate oxygen into the product. Forms the methylenedioxy bridge of the protoberberine alkaloid cheilanthifoline by the oxidative ring closure of adjacent phenolic and methoxy groups of scoulerine. cf. EC 1.14.19.73, (S)-nandinine synthase, which catalyses a similar reaction at the other side of the (S)-scoulerine molecule, forming (S)-nandinine.

Orthologs
(S)-cheilanthifoline synthase (CYP719A14, K21070)

History
EC 1.14.19.65 created 1999 as EC 1.1.3.33, transferred 2002 to EC 1.14.21.2, modified 2016, transferred 2018 to EC 1.14.19.65

References
Bauer W and Zenk MH. Two methylenedioxy bridge-forming cytochrome P-450 dependent enzymes are involved in (S)-stylopine biosynthesis. Phytochemistry 30:2953-2961 (1991)
Diaz Chavez ML et al. Characterization of two methylenedioxy bridge-forming cytochrome P450-dependent enzymes of alkaloid formation in the Mexican prickly poppy Argemone mexicana. Arch Biochem Biophys 507:186-93 (2011) PMID:21094631
